fumigaclavine B O-acetyltransferase
Rhea reaction RHEA:34267

Enzyme classification: EC 2.3.1.205, fumigaclavine B O-acetyltransferase
Equation: fumigaclavine B + acetyl-CoA = fumigaclavine A + CoA
Left side:
- fumigaclavine B [fumigaclavine B(1+)]: CHEBI:67146; formula C16H21N2O, charge 1; SMILES C[C@H]1C[NH+](C)[C@@H]2Cc3c[nH]c4cccc(c34)[C@H]2[C@H]1O
- acetyl-CoA [acetyl-CoA(4−)]: CHEBI:57288; formula C23H34N7O17P3S, charge -4; SMILES CC(=O)SCCNC(=O)CCNC(=O)[C@H](O)C(C)(C)COP(=O)([O-])OP(=O)([O-])OC[C@H]1O[C@@H](n2cnc3c(N)ncnc32)[C@H](O)[C@@H]1OP(=O)([O-])[O-]
Right side:
- fumigaclavine A [fumigaclavine A(1+)]: CHEBI:67145; formula C18H23N2O2, charge 1; SMILES CC(=O)O[C@@H]1[C@@H]2c3cccc4[nH]cc(c34)C[C@H]2[NH+](C)C[C@@H]1C
- CoA [coenzyme A(4−)]: CHEBI:57287; formula C21H32N7O16P3S, charge -4; SMILES CC(C)(COP(=O)([O-])OP(=O)([O-])OC[C@H]1O[C@@H](n2cnc3c(N)ncnc32)[C@H](O)[C@@H]1OP(=O)([O-])[O-])[C@@H](O)C(=O)NCCC(=O)NCCS
Reaction SMILES (left to right): [H][C@@]12C3=C4C(=CC=C3)N/C=C\4C[C@@]1([H])[NH+](C)C[C@H](C)[C@@H]2O.CC(=O)SCCNC(=O)CCNC(=O)[C@H](O)C(C)(C)COP(=O)([O-])OP(=O)([O-])OC[C@H]1O[C@@H](N2C=NC3=C2N=CN=C3N)[C@H](O)[C@@H]1OP(=O)([O-])[O-]>>[H][C@@]12C3=C4C(=CC=C3)N/C=C\4C[C@@]1([H])[NH+](C)C[C@H](C)[C@@H]2OC(C)=O.CC(C)(COP(=O)([O-])OP(=O)([O-])OC[C@H]1O[C@@H](N2C=NC3=C2N=CN=C3N)[C@H](O)[C@@H]1OP(=O)([O-])[O-])[C@@H](O)C(=O)NCCC(=O)NCCS
Status: approved, chemically balanced.
Cross-references: MetaCyc RXN-11366; KEGG R10200

Enzymes curated in Swiss-Prot (2 proteins, 2 organisms):
- Aspergillus fumigatus (strain ATCC MYA-4609 / CBS 101355 / FGSC A1100 / Af293) (Neosartorya fumigata): easN, Fumigaclavine B O-acetyltransferase easN (Q4WZ64; experimental; PMID:19672909)
- Penicillium roqueforti (strain FM164): ifgI, Fumigaclavine B O-acetyltransferase ifgI (W6Q0S4; by similarity)

Literature: PMID:18678866, PMID:19672909
